lipid IVA (Brucella) (cpd46817) in ModelSEED biochemistry

formula C68H128N4O21P2, charge -4, mass 1399.721; SMILES CCCCCCCCCCCCC[C@@H](O)CC(=O)N[C@@H]1[C@@H](NC(=O)C[C@H](O)CCCCCCCCC)[C@H](OC[C@H]2O[C@H](OP(=O)([O-])[O-])[C@H](NC(=O)C[C@H](O)CCCCCCCCC)[C@@H](NC(=O)C[C@H](O)CCCCCCCCCCCCC)[C@@H]2O)O[C@H](CO)[C@H]1OP(=O)([O-])[O-]; InChIKey WAQDZMKGDUUOAR-QDORLFPLSA-J

MetaCyc CPD2B4Q-16

Formed in:
- ATP + dephospho-lipid IVA (Brucella) <=> ADP + H+ + lipid IVA (Brucella) (rxn60001)
Consumed in:
- CMP-KDO + lipid IVA (Brucella) => CMP + H+ + alpha-Kdo-(2->6)-lipid IVA (Brucella) (rxn57047)